MNXR194586: reaction in the MetaNetX namespace

Reaction: IC-asc-C7-AMP (MNXM1128546) + diphosphate (MNXM11) = IC-asc-C7 (MNXM156699) + H(+) (MNXM1) + ATP (MNXM3)
Mass and charge balanced.
Compounds:
- IC-asc-C7-AMP (MNXM1128546; chebi:166982), C32H40N6O13P, charge -1, SMILES C[C@H](CCCCC(=O)OP(=O)([O-])OC[C@H]1O[C@@H](N2C=NC3=C2N=CN=C3N)[C@H](O)[C@@H]1O)O[C@@H]1O[C@@H](C)[C@H](OC(=O)C2=CNC3=C2C=CC=C3)C[C@H]1O
- diphosphate (MNXM11; chebi:33019), HO7P2, charge -3, SMILES [H]OP(=O)([O-])OP(=O)([O-])[O-]
- IC-asc-C7 (MNXM156699; chebi:140800), C22H28NO7, charge -1, SMILES C[C@H](CCCCC(=O)[O-])O[C@@H]1O[C@@H](C)[C@H](OC(=O)C2=CNC3=C2C=CC=C3)C[C@H]1O
- H(+) (MNXM1; mnx:PROTON), H, charge 1, SMILES [H+]
- ATP (MNXM3; chebi:30616), C10H12N5O13P3, charge -4, SMILES NC1=NC=NC2=C1N=CN2[C@@H]1O[C@H](COP(=O)([O-])OP(=O)([O-])OP(=O)([O-])[O-])[C@@H](O)[C@H]1O

The same reaction in each source database:
- Rhea 66256: IC-asc-C7 + ATP + H(+) = IC-asc-C7-AMP + diphosphate
